EC 3.6.1.13: ADP-ribose diphosphatase (BRENDA) (part 4 of 5)
Reaction: ADP-D-ribose + H2O = AMP + D-ribose 5-phosphate

Expression:
- down-regulated (oxidative stress caused by 0.003 mM paraquat for 7 days causes an increase in the total ADP-ribose diphosphohydrolase activity of NUDX7); Arabidopsis thaliana [Ishikawa 2010]
- up-regulated (AtNUDX7 is induced by multiple stresses and is involved in both biotic and abiotic stress responses); Arabidopsis thaliana [Njuguna 2019]

Localisation:
- cytosol; Arabidopsis thaliana, Thermus thermophilus, Homo sapiens, Escherichia coli, Mycobacterium tuberculosis [Ogawa 2005, Furuike 2016, Njuguna 2019]
- mitochondrial matrix; Rattus norvegicus [Bernet 1994]
- mitochondrion; Homo sapiens [Perraud 2003]
- mitochondrion (NUDT6 localizes exclusively to mitochondria); Homo sapiens [Debar 2023]
- mitochondrion (NUDT9 localizes exclusively to mitochondria); Homo sapiens [Debar 2023]

Source tissue:
- A-549 cell; Homo sapiens [Yang 2000]
- adrenal gland; Homo sapiens [Gasmi 1999, Yang 2000]
- amygdala; Homo sapiens [Yang 2000]
- aorta; Homo sapiens [Gasmi 1999]
- bladder; Homo sapiens [Gasmi 1999]
- bone marrow; Homo sapiens [Yang 2000]
- bone marrow (low activity); Homo sapiens [Gasmi 1999]
- brain; Homo sapiens, Mus musculus [Gasmi 1999, Yang 2000]
- Burkitt lymphoma cell (Raji and Daudi); Homo sapiens [Yang 2000]
- caudate nucleus; Homo sapiens [Gasmi 1999, Yang 2000]
- caudate putamen; Homo sapiens [Gasmi 1999, Yang 2000]
- cerebellum; Homo sapiens [Gasmi 1999, Yang 2000]
- cerebral cortex; Homo sapiens [Gasmi 1999, Yang 2000]
- colon; Homo sapiens [Gasmi 1999, Yang 2000]
- cyst; Artemia sp. [Fernandez 1996]
- duodenum; Homo sapiens [Yang 2000]
- erythrocyte; Methanocaldococcus jannaschii [Sheikh 1998]
- esophagus; Homo sapiens [Yang 2000]
- frontal lobe; Homo sapiens [Gasmi 1999, Yang 2000]
- HAP-1 cell; Homo sapiens [Debar 2023]
- heart; Homo sapiens, Mus musculus [Gasmi 1999, Yang 2000]
- HeLa cell; Homo sapiens [Debar 2023]
- HeLa cell (S3); Homo sapiens [Yang 2000]
- hippocampus; Homo sapiens [Gasmi 1999, Yang 2000]
- HL-60 cell; Homo sapiens [Yang 2000]
- ileocecum; Homo sapiens [Yang 2000]
- ileum; Homo sapiens [Yang 2000]
- jejunum; Homo sapiens [Yang 2000]
- K-562 cell; Homo sapiens [Yang 2000]
- kidney; Mus musculus, Homo sapiens [Yang 2000]
- kidney (high activity); Homo sapiens [Gasmi 1999]
- leaf; Arabidopsis thaliana [Ogawa 2009, Ishikawa 2010]
- leaf (AtNUDT2); Arabidopsis thaliana [Ogawa 2005]
- leaf (AtNUDT7); Arabidopsis thaliana [Ogawa 2005]
- leaf (activity in leaves is lower than in stem and root, AtNUDT10); Arabidopsis thaliana [Ogawa 2005]
- leaf (activity in roots is lower than in leaves and stem, AtNUDT6); Arabidopsis thaliana [Ogawa 2005]
- leukocyte; Homo sapiens [Gasmi 1999]
- leukocyte (peripheral blood); Homo sapiens [Yang 2000]
- liver; Rattus norvegicus, Mus musculus, Homo sapiens [Bernet 1994, Ribeiro 1995, Fernandez 1996, Canales 1995, Ribeiro 1997, Ribeiro 1999, Yang 2000, Ribeiro 2018]
- liver (high activity); Homo sapiens [Gasmi 1999]
- lung; Homo sapiens, Mus musculus [Gasmi 1999, Yang 2000]
- lymph node; Homo sapiens [Yang 2000]
- lymph node (low activity); Homo sapiens [Gasmi 1999]
- mammary gland; Homo sapiens [Gasmi 1999, Yang 2000]
- medulla oblongata; Homo sapiens [Gasmi 1999, Yang 2000]
- MOLT-4 cell; Homo sapiens [Yang 2000]
- muscle; Oryctolagus cuniculus [Doherty 1962]
- NIH-3T3 cell; Mus musculus [Rafty 2002]
- nucleus accumbens; Homo sapiens [Gasmi 1999]
- occipital lobe; Homo sapiens [Gasmi 1999, Yang 2000]
- ovary; Homo sapiens [Gasmi 1999]
- pancreas; Homo sapiens [Gasmi 1999, Yang 2000]
- parietal lobe; Homo sapiens [Yang 2000]
- peripheral blood; Homo sapiens [Gasmi 1999]
- pituitary gland; Homo sapiens [Yang 2000]
- pituitary gland (high activity); Homo sapiens [Gasmi 1999]
- placenta; Homo sapiens [Ribeiro 2001, Yang 2000, Carloto 2006]
- placenta (high activity); Homo sapiens [Gasmi 1999]
- pons; Homo sapiens [Yang 2000]
- prostate; Homo sapiens [Gasmi 1999, Yang 2000]
- rectum; Homo sapiens [Yang 2000]
- reticulocyte; Oryctolagus cuniculus [Wu 1978]
- root (AtNUDT2); Arabidopsis thaliana [Ogawa 2005]
- root (AtNUDT7); Arabidopsis thaliana [Ogawa 2005]
- root (activity in leaves is lower than in stem and root, AtNUDT10); Arabidopsis thaliana [Ogawa 2005]
- root (activity in roots is lower than in leaves and stem, AtNUDT6); Arabidopsis thaliana [Ogawa 2005]
- salivary gland; Homo sapiens [Gasmi 1999, Yang 2000]
- skeletal muscle; Homo sapiens, Mus musculus [Gasmi 1999, Yang 2000]
- skin (dermis and epidermis of the outer and the inner prepuce); Homo sapiens [Kim 1980]
- small intestine; Homo sapiens [Gasmi 1999]
- spinal cord; Homo sapiens [Gasmi 1999, Yang 2000]
- spleen; Homo sapiens, Mus musculus [Gasmi 1999, Yang 2000]
- stem (AtNUDT2); Arabidopsis thaliana [Ogawa 2005]
- stem (AtNUDT7); Arabidopsis thaliana [Ogawa 2005]
- stem (activity in leaves is lower than in stem and root, AtNUDT10); Arabidopsis thaliana [Ogawa 2005]
- stem (activity in roots is lower than in leaves and stem, AtNUDT6); Arabidopsis thaliana [Ogawa 2005]
- stomach; Homo sapiens [Gasmi 1999, Yang 2000]
- substantia nigra; Homo sapiens [Gasmi 1999]
- substantia nigra (weak); Homo sapiens [Yang 2000]
- SW-480 cell; Homo sapiens [Yang 2000]
- temporal lobe; Homo sapiens [Gasmi 1999]
- testis; Homo sapiens, Mus musculus [Gasmi 1999, Yang 2000]
- thalamus; Homo sapiens [Gasmi 1999]
- thalamus (weak); Homo sapiens [Yang 2000]
- thymus; Homo sapiens [Yang 2000]
- thymus (high activity); Homo sapiens [Gasmi 1999]
- thyroid gland; Homo sapiens [Gasmi 1999, Yang 2000]
- trachea; Homo sapiens [Gasmi 1999, Yang 2000]
- uterus; Homo sapiens [Gasmi 1999]
- vermiform appendix; Homo sapiens [Gasmi 1999, Yang 2000]

Variants:
- construction of a truncation mutant DELTAhNUDT5; Homo sapiens [Zha 2008]
- design of mutations at or near residue 253 of human ADPRibase-Mn, in the vicinity of the adenine N1-linked (northern) ribose of cADPR, for altering the substrate specificity of the enzyme, overview; Homo sapiens [Ribeiro 2018]
- overexpression of AtNUDX7 in Arabidopsis thaliana improves seed parameters, accelerates flowering, and reduces inflorescence height. AtNUDX7 overexpression in Arabixaddopsis might enhance the ADP-ribose recycling step and maintain energy levels by supplying an ATP source in the poly(ADP-ribosyl)ation energy homeostasis pathway. Arabidopsis and maize lines with high, medium and low overexpression levels of the AtNUDX7 gene are analysed in automated platforms and the inhibition of several growth parameters is determined under mild drought stress conditions. The constitutive overexpression of the Arabidopxadsis AtNUDX7 gene in Arabidopsis and maize at varying levels does not improve tolerance to mild drought stress, but knocking down AtNUDX7 expression does, however at the expense of general growth under normal conditions. A loss-of-function mutant line, designated Atnudx7-1 (SALK-046441), has a T-DNA insertion in exon 1 of the AtNUDX7 gene, in the Col-0 background and verified for its T-DNA insertion position, homozygous T-DNA insertion, AtNUDX7 gene expression, and is used as a negative control. Evaluation of the AtNUDX7 overexpression maize lines under mild drought stress; Arabidopsis thaliana [Njuguna 2019]
- C139A (site-directed mutagenesis, mutation causes a 2.1fold increase in Km for ADP-ribose but has no effect on kcat compared to the wild-type enzyme); Homo sapiens [Zha 2008]
- C139A (the mutant shows reduced catalytic efficiency compared to the wild type enzyme); Homo sapiens [Zha 2008]
- C253A (mutant displays a tenfold increased efficiency for cADP-ribose, with no or modest effect on the other substrates); Homo sapiens [Cabezas 2015]
- D126N (the ratio of turnover-number to Km-value with ADPribose as substrate and Mg2+ as activator is 40% of the of the wild-type enzyme); Thermus thermophilus [Yoshiba 2004]
- D128N (the ratio of turnover-number to Km-value with ADPribose as substrate and Mg2+ as activator is 74% of the of the wild-type enzyme); Thermus thermophilus [Yoshiba 2004]
- D133A (site-directed mutagenesis, mutation causes a 4.0fold increase in Km for ADP-ribose but has no effect on kcat compared to the wild-type enzyme); Homo sapiens [Zha 2008]
- D133A (the mutant shows reduced catalytic efficiency compared to the wild type enzyme); Homo sapiens [Zha 2008]
- D133N (site-directed mutagenesis, mutation causes a 2.1fold increase in Km for ADP-ribose but has no effect on kcat compared to the wild-type enzyme); Homo sapiens [Zha 2008]
- D133N (the mutant shows reduced catalytic efficiency compared to the wild type enzyme); Homo sapiens [Zha 2008]
- D164A (the mutant shows reduced catalytic efficiency compared to the wild type enzyme); Homo sapiens [Zha 2008]
- D164N (the mutant shows increased catalytic efficiency compared to the wild type enzyme); Homo sapiens [Zha 2008]
- E108Q (kcat/Km is 9.6fold lower than wild-type value); Thermus thermophilus [Ooga 2005]
- E112Q (the mutant shows strongly reduced catalytic efficiency compared to the wild type enzyme); Homo sapiens [Zha 2008]
- E115Q (the mutant shows reduced catalytic efficiency compared to the wild type enzyme); Homo sapiens [Zha 2008]
- E116Q (the mutant shows reduced catalytic efficiency compared to the wild type enzyme); Homo sapiens [Zha 2008]
- E127Q (the ratio of turnover-number to Km-value with ADPribose as substrate and Mg2+ as activator is 114% of the of the wild-type enzyme); Thermus thermophilus [Yoshiba 2004]
- E129Q (the ratio of turnover-number to Km-value with ADPribose as substrate and Mg2+ as activator is 32% of the of the wild-type enzyme); Thermus thermophilus [Yoshiba 2004]
- E166Q (the mutant shows reduced catalytic efficiency compared to the wild type enzyme); Homo sapiens [Zha 2008]
- E63Q (kcat/Km is 173fold lower than wild-type value); Thermus thermophilus [Ooga 2005]
- E70Q (kcat/Km is 8.9fold lower than wild-type value); Thermus thermophilus [Ooga 2005]
- E73Q (kcat/Km is 1.8fold lower than wild-type value); Thermus thermophilus [Ooga 2005]
- E82Q (kcat/Km is 118171fold lower than wild-type value); Thermus thermophilus [Ooga 2005]
- E82Q (the ratio of turnover-number to Km-value with ADPribose as substrate and Mg2+ as activator is 0.0006% of the of the wild-type enzyme); Thermus thermophilus [Yoshiba 2004]
- E85Q (kcat/Km is 3.8fold lower than wild-type value); Thermus thermophilus [Ooga 2005]
- E86Q (kcat/Km is 6722fold lower than wild-type value); Thermus thermophilus [Ooga 2005]
- E86Q (the ratio of turnover-number to Km-value with ADPribose as substrate and Mg2+ as activator is 0.0034% of the of the wild-type enzyme); Thermus thermophilus [Yoshiba 2004]
- E93Q (site-directed mutagenesis, mutation causes a 1.8fold increase in Km for ADP-ribose but has no effect on kcat compared to the wild-type enzyme); Homo sapiens [Zha 2008]
- E93Q (the mutant shows reduced catalytic efficiency compared to the wild type enzyme); Homo sapiens [Zha 2008]
- F210A (lowers 40-70fold the catalytic efficiency for ADP-ribose, CDP-choline and 2',3'-cAMP hydrolysis, and 500fold for cADP-ribose); Homo sapiens [Cabezas 2015]
- F37A (19fold increased Km for ADP-ribose, with only a 2-3fold increase of the CDP-choline and 2',3'-cAMP Km values); Homo sapiens [Cabezas 2015]
- F37A/L196A (mutation lessens the relative preference for ADP-ribose versus cADP-ribose); Homo sapiens [Cabezas 2015]
- F37A/L196F (mutation lessens the relative preference for ADP-ribose versus cADP-ribose); Homo sapiens [Cabezas 2015]
- F37A/L196F/C253A (cyclic ADP-ribose is the best substrate for the mutant); Homo sapiens [Cabezas 2015]
- F37A/L196F/C253A (site-directed mutagenesis, specific cyclic ADP-ribose phosphohydrolase obtained by mutagenic engineering of Mn2+-dependent ADP-ribose/CDP-alcohol diphosphatase. Mutagenesis of human ADPRibase-Mn at Phe37, Leu196 and Cys253 alters its specificity, the best substrate of the mutant is cyclic ADP-ribose (cADPR), the Cys253 mutation is essential for cADPR preference. The proximity to the northern ribose of cADPR in docking models indicates Cys253 is a steric constraint for cADPR positioning); Homo sapiens [Ribeiro 2018]
- F37A/L196F/C253G (site-directed mutagenesis, the mutant with a smaller residue 253 shows increased cADPR specificity); Homo sapiens [Ribeiro 2018]
- F37A/L196F/D250A/C253G (site-directed mutagenesis, the quadruple mutant shows a detrimental effect of the D250A substitution on the efficiency with all substrates (1.3-3.4fold decrease), and more markedly so for cADPR, such that the substrate efficiency ratios are less favourable than for the triple mutant F37A/L196F/C253G); Homo sapiens [Ribeiro 2018]
- F37A/L196F/V252A/C253G (site-directed mutagenesis, the mutant with displays the desired specificity, with cADPR kcat/KM is about 20-200fold larger than for any other substrate. The quadruple mutant shows detrimental effects of the V252A substitution on the efficiency with ADP-ribose, CDP-choline and 2',3'-cAMP (1.1-2.8fold decrease) while it increases 2fold the efficiency with cADPR); Homo sapiens [Ribeiro 2018]
- F37A/L196F/V252A/C253G/T279A (site-directed mutagenesis); Homo sapiens [Ribeiro 2018]
- F37Y (similar kinetic parameters as the wild type); Homo sapiens [Cabezas 2015]
- H111A (marked efficiency decrease with all substrates except 2',3'-cAMP); Homo sapiens [Cabezas 2015]
- H111N (marked efficiency decrease with all substrates except 2',3'-cAMP); Homo sapiens [Cabezas 2015]
- H33A (kcat/Km is 10fold lower than wild-type value); Thermus thermophilus [Ooga 2005]
- H97A (mutant shows 60fold decrease in activity for substrates ADP-ribose and ADP and 300500fold for CDP-alcohols. For H97A, 2',3'-cAMP is a better substrate than ADP-ribose); Danio rerio [Rodrigues 2012]
- I19A (kcat/Km is 22fold lower than wild-type value); Thermus thermophilus [Ooga 2005]
- L196A (mutation causes only a modest 2-5fold decrease of catalytic efficiency with the four substrates tested); Homo sapiens [Cabezas 2015]
- L68A (kcat/Km is 5.3fold lower than wild-type value); Thermus thermophilus [Ooga 2005]
- L98A (site-directed mutagenesis, mutation of Leu98 to Ala causes a 5.8fold increase in Km but has no effect on kcat compared to the wild-type enzyme); Homo sapiens [Zha 2008]
- L98A (the mutant shows reduced catalytic efficiency compared to the wild type enzyme); Homo sapiens [Zha 2008]
- N110A (100-250fold reduction in catalytic efficiency for the hydrolysis of CDP-choline or 2',3'-cAMP); Homo sapiens [Cabezas 2015]
- Q27H (mutation reduces 11-13-fold the catalytic efficiency of the hydrolysis of ADP-ribose, CDP-choline or 2',3'-cAMP, and 27fold the hydrolysis of cADP-ribose); Homo sapiens [Cabezas 2015]
- Q52A (kcat/Km is 3.5fold lower than wild-type value); Thermus thermophilus [Ooga 2005]
- Q82A (the mutant shows reduced catalytic efficiency compared to the wild type enzyme); Homo sapiens [Zha 2008]
- R111Q (the mutant shows reduced catalytic efficiency compared to the wild type enzyme); Homo sapiens [Zha 2008]
- R18Q (kcat/Km is 1.5fold higher than wild-type value); Thermus thermophilus [Ooga 2005]
- R196Q (site-directed mutagenesis, mutation causes a 5.5fold increase in Km for ADP-ribose but has no effect on kcat compared to the wild-type enzyme); Homo sapiens [Zha 2008]
- R196Q (the mutant shows reduced catalytic efficiency compared to the wild type enzyme); Homo sapiens [Zha 2008]
- R27Q (kcat/Km is 1.04fold lower than wild-type value); Thermus thermophilus [Ooga 2005]
- R43A (drastic decrease of catalytic efficiency); Homo sapiens [Cabezas 2015]
- R51Q (site-directed mutagenesis, the mutant shows a 14.6fold increased Km and a 17fold decreased kcat for ADP-ribose compared to the wild-type enzyme); Homo sapiens [Zha 2008]
- R51Q (the mutant shows reduced catalytic efficiency compared to the wild type enzyme); Homo sapiens [Zha 2008]
- R54Q (kcat/Km is 1589fold lower than wild-type value); Thermus thermophilus [Ooga 2005]
- R81Q (kcat/Km is 77fold lower than wild-type value); Thermus thermophilus [Ooga 2005]
- R84Q (the mutant shows reduced catalytic efficiency compared to the wild type enzyme); Homo sapiens [Zha 2008]
- S102A (kcat/Km is 28.3fold lower than wild-type value); Thermus thermophilus [Ooga 2005]
- S153A (kcat/Km is 2.9fold lower than wild-type value); Thermus thermophilus [Ooga 2005]
- T110A (kcat/Km is 2.3fold lower than wild-type value); Thermus thermophilus [Ooga 2005]
- T155A (kcat/Km is 1.9fold lower than wild-type value); Thermus thermophilus [Ooga 2005]
- W28A (site-directed mutagenesis, the mutant shows 8.4fold increased Km for ADP-ribose, but unaltered kcat compared to the wild-type enzyme); Homo sapiens [Zha 2008]
- W28A (the mutant shows reduced catalytic efficiency compared to the wild type enzyme); Homo sapiens [Zha 2008]
- W28A/W46A (site-directed mutagenesis, the mutant shows 53.7fold increased Km and a 219fold decreased kcat for ADP-ribose compared to the wild-type enzyme); Homo sapiens [Zha 2008]
- W28A/W46A (the mutant shows strongly reduced catalytic efficiency compared to the wild type enzyme); Homo sapiens [Zha 2008]
- W46A (site-directed mutagenesis, the mutant shows 5.7fold increased Km for ADP-ribose, but unaltered kcat compared to the wild-type enzyme); Homo sapiens [Zha 2008]
- W46A (the mutant shows reduced catalytic efficiency compared to the wild type enzyme); Homo sapiens [Zha 2008]
- Y28Q (kcat/Km is 4fold lower than wild-type value); Thermus thermophilus [Ooga 2005]
- Y99F (kcat/Km is 2.6fold lower than wild-type value); Thermus thermophilus [Ooga 2005]

Subunits:
- ADPRase Nudix domain of NadM-Nudix and bacterial monofunctional ADPRase are connected by a long alpha helix with ADPRase active site facing away from the NMNATase domain, while the NMNATase active site opens partially toward the ADPRase domain, structure of the ADPRase domain, overview; Francisella tularensis, Synechocystis sp. [Huang 2008]
- x * 40000, SDS-PAGE; Mus musculus, Homo sapiens [Yang 2000]
- x * 40500, recombinant enzyme, SDS-PAGE; Homo sapiens [Ribeiro 2018]
- x * 47000, SDS-PAGE; Homo sapiens [Lin 2001]
- dimer; Thermus thermophilus [Yoshiba 2003]
- dimer (2 * 21800, calculated and gel filtration); Deinococcus radiodurans [Goncalves 2009]
- dimer (2 * 24300, native protein, mass spectrometry); Homo sapiens [Gasmi 1999]
- dimer (2 * 34000, SDS-PAGE with and without mercaptoethanol); Homo sapiens [Kim 1998]
- dimer (homodimer); Homo sapiens [Zha 2008]
- hexamer (6 * 26735, calculation from nucleotide sequence); Synechococcus sp. [Okuda 2004]
- hexamer (6 * 28000, SDS-PAGE); Synechococcus sp. [Okuda 2004]
- homodimer; Homo sapiens [Zha 2006]
- monomer (1 * 39121, calculation from nucleotide sequence); Homo sapiens [Perraud 2003]

Molecular weight:
- 166000 Da (gel filtration); Synechococcus sp. [Okuda 2004]
- 21800 Da (2 * 21800, calculated and gel filtration); Deinococcus radiodurans [Goncalves 2009]
- 24300 Da (2 * 24300, native protein, mass spectrometry); Homo sapiens [Gasmi 1999]
- 26735 Da (6 * 26735, calculation from nucleotide sequence); Synechococcus sp. [Okuda 2004]
- 28000 Da (6 * 28000, SDS-PAGE); Synechococcus sp. [Okuda 2004]
- 31000 Da (gel filtration); Artemia sp. [Fernandez 1996]
- 31600 Da (deduced from amino acid sequence); Arabidopsis thaliana [Ogawa 2009]
- 32000 Da (ADPRibase-Mn, gel filtration); Rattus norvegicus [Canales 1995]
- 32000 Da (SDS-PAGE); Arabidopsis thaliana [Ogawa 2009]
- 34000 Da (2 * 34000, SDS-PAGE with and without mercaptoethanol); Homo sapiens [Kim 1998]
- 35000 Da (gel filtration); Rattus norvegicus [Bernet 1994]
- 36000-37000 Da (gel filtration); Homo sapiens [Carloto 2006]
- 38000 Da (gel filtration); Thermus thermophilus [Yoshiba 2003]
- 39121 Da (1 * 39121, calculation from nucleotide sequence); Homo sapiens [Perraud 2003]
- 40000 Da (ADPRibase I, gel filtration); Rattus norvegicus [Canales 1995]
- 40000 Da (gel filtration); Homo sapiens [Perraud 2003]
- 40000 Da (x * 40000, SDS-PAGE); Mus musculus, Homo sapiens [Yang 2000]
- 47000 Da (ADPRibase II, gel filtration); Rattus norvegicus [Canales 1995]
- 47000 Da (x * 47000, SDS-PAGE); Homo sapiens [Lin 2001]
- 68000 Da (gel filtration); Homo sapiens [Kim 1998]
- 85000 Da (dimeric thioredoxin fusion protein expressed in Escherichia coli, gel filtration); Homo sapiens [Gasmi 1999]

pH optimum:
- 10 (for cleavage of 8-oxo-dGDP); Homo sapiens [Ito 2011]
- 6.5-9 (activity at pH 8.0 is about 90% of the activity at pH 6.5 and at pH 9.0, activity with ADP-ribose); Homo sapiens [Yang 2000]
- 7 (activity with ADP-mannose); Homo sapiens [Yang 2000]
- 7 (assay at); Homo sapiens [Zha 2008]
- 7-9 (ADPRibase I and ADPRibase II); Rattus norvegicus [Canales 1995]
- 7-9 (for cleavage of ADP-ribose); Homo sapiens [Ito 2011]
- 7.4-9 (with 2.5-5 mM Mg2+ or 0.1-0.25 mM Mn2+); Homo sapiens [Gasmi 1999]
- 7.5 (assay at); Homo sapiens [Ribeiro 2018]
- 8; Oryctolagus cuniculus [Wu 1978, Doherty 1962]
- 8 (assay at); Autographa californica multiple nucleopolyhedrovirus [Ge 2007]
- 8-10; Homo sapiens [Lin 2001]
- 8.2 (assay at); Francisella tularensis, Synechocystis sp. [Huang 2008]
- 9; Thermus thermophilus [Wakamatsu 2008]
- 9 (ADPRibase-Mn); Rattus norvegicus [Canales 1995]
- 9 (activity with ADP-mannose or ADP-ribose); Mus musculus [Yang 2000]
- 9.5; Homo sapiens, Synechococcus sp. [Kim 1998, Okuda 2004]

pH range:
- 4.5-10 (pH 4.5: about 55% of maximal activity, pH 10.0: about 50% of maximal activity, activity with ADP-mannose); Homo sapiens [Yang 2000]
- 6-10 (pH 6.0: about 25% of maximal activity, pH 10.0: about 60% of maximal activity, activity with ADP-ribose); Homo sapiens [Yang 2000]
- 7-9 (linearly decreasing activity profile from pH 7 to pH 9, with activity at pH 9 being 50% of that at pH 7); Homo sapiens [Ribeiro 2001]
- 7.5-10 (pH 7.5: about 60% of maximal activity with ADP-ribose, about 50% of maximal activity with ADP-mannose, pH 10.0: about 70% of maximal activity with activity with ADP-ribose or ADP-mannose); Mus musculus [Yang 2000]
- 7.5-9; Thermus thermophilus [Wakamatsu 2008]
- 8-10 (pH 8.0: about 40% of maximal activity, pH 10.0: about 60% of maximal activity); Synechococcus sp. [Okuda 2004]

Temperature optimum:
- 25 °C (assay at); Thermus thermophilus [Wakamatsu 2008]
- 37 °C (assay at); Homo sapiens, Francisella tularensis, Synechocystis sp. [Yu 2007, Zha 2008, Huang 2008, Ribeiro 2018]

References:
[Kim 1980] Kim, Y.P.; Kahng, J.B.; Choi, J.Y. Adenosine diphosphate ribose pyrophosphohydrolase in human skin (1980), J. Dermatol., 7, 11-15.
[Wu 1978] Wu, J.M.; Lennon, M.B.; Suhadolnik, R.J. Catabolism of NAD+ in rabbit reticulocyte lysates (1978), Biochim. Biophys. Acta, 520, 588-597.
[Doherty 1962] Doherty, M.D.; Morrison, J.F. The hydrolysis of adenosine diphosphate ribose by a specific phosphohydrolase of rabbit-muscle extracts (1962), Biochim. Biophys. Acta, 65, 364-366.
[Bernet 1994] Bernet, D.; Pinto, R.M.; Costas, M.J.; Canales, J.; Cameselle, J.C. Rat liver mitochondrial ADP-ribose pyrophosphatase in the matrix space with low Km for free ADP-ribose (1994), Biochem. J., 299, 679-682.
[Sheikh 1998] Sheikh, S.; O'Handley, S.F.; Dunn, C.A.; Bessman, M.J. Identification and characterization of the nudix hydrolase from the archaeon, Methanococcus jannaschii, as a highly specific ADP-ribose pyrophosphatase (1998), J. Biol. Chem., 273, 20924-20928.
[Kim 1998] Kim, J.S.; Kim, W.Y.; Rho, H.W.; Park, J.W.; Park, B.H.; Han, M.K.; Kim, U.H.; Kim, H.R. Purification and characterization of adenosine diphosphate ribose pyrophosphatase from human erythrocytes (1998), Int. J. Biochem. Cell Biol., 30, 629-638.
[Ribeiro 1995] Ribeiro, J.M.; Cameselle, J.C.; Fernandez, A.; Canales, J.; Pinto, R.M.; Costas, M.J. Inhibition of ADP-ribose pyrophosphatase-I by nitric-oxide-generating systems: a mechanism linking nitric oxide to processes dependent on free ADP-ribose (1995), Biochem. Biophys. Res. Commun., 213, 1075-1081.
[Fernandez 1996] Fernandez, A.; Ribeiro, J.M.; Costas, M.J.; Pinto, R.M.; Canales, J.; Cameselle, J.C. Specific ADP-ribose pyrophosphatase from Artemia cysts and rat liver: effects of nitroprusside, fluoride and ionic strength (1996), Biochim. Biophys. Acta, 1290, 121-127.
[Canales 1995] Canales, J.; Pinto, R.M.; Costas, M.J.; Hernandez, M.T.; Miro, A.; Bernet, D.; Fernandez, A.; Cameselle, J.C. Rat liver nucleoside diphosphosugar or diphosphoalcohol pyrophosphatase different from nucleotide pyrophosphatase or phosphodiesterase I: substrate specificities of Mg2+- and/or Mn2+-depeneent hydrolases acting on ADP-ribose (1995), Biochim. Biophys. Acta, 1246, 167-177.
[Ribeiro 1997] Ribeiro, J.M.; Agudo, A.; Costas, M.J.; Cameselle, J.C. Rat liver ADP-ribose pyrophosphatase-I as an in vitro target of the acetaminophen metabolite N-acetyl-p-benzoquinoneimine (1997), Biochim. Biophys. Acta, 1336, 403-4o8.
[Ribeiro 1999] Ribeiro, J.M.; Costas, M.J.; Cameselle, J.C. ADP-ribose pyrophosphatase-I partially purified from livers of rats overdosed with acetaminophen reveals enzyme inhibition in vivo reverted in vitro by dithiothreitol (1999), J. Biochem. Mol. Toxicol., 13, 171-177.
[Gasmi 1999] Gasmi, L.; Cartwright, J.L.; McLennan, A.G. Cloning, expression and characterization of YSA1H, a human adenosine 5'-diphosphosugar pyrophosphatase possessing a MutT motif (1999), Biochem. J., 344, 331-337.
[Yoshiba 2003] Yoshiba, S.; Nakagawa, N.; Masui, R.; Shibata, T.; Inoue, Y.; Yokoyama, S.; Kuramitsu, S. Overproduction, crystallization and preliminary diffraction data of ADP-ribose pyrophosphatase from Thermus thermophilus HB8 (2003), Acta Crystallogr. Sect. D, 59, 1840-1842.
[Ribeiro 2001] Ribeiro, J.M.; Carloto, A.; Costas, M.J.; Cameselle, J.C. Human placenta hydrolases active on free ADP-ribose: an ADP-sugar pyrophosphatase and a specific ADP-ribose pyrophosphatase (2001), Biochim. Biophys. Acta, 1526, 86-94.
[Lin 2001] Lin, S.; Gasmi, L.; Xie, Y.; Ying, K.; Gu, S.; Wang, Z.; Jin, H.; Chao, Y.; Wu, C.; Zhou, Z.; Tang, R.; Mao, Y.; McLennan, A.G. Cloning, expression and characterisation of a human Nudix hydrolase specific for adenosine 5'-diphosphoribose (ADP-ribose) (2001), Biochim. Biophys. Acta, 1594, 127-135.
[Okuda 2004] Okuda, K.; Nishiyama, Y.; Morita, E.H.; Hayashi, H. Identification and characterization of NuhA, a novel Nudix hydrolase specific for ADP-ribose in the cyanobacterium Synechococcus sp. PCC 7002 (2004), Biochim. Biophys. Acta, 1699, 245-252.
[Yang 2000] Yang, H.; Slupska, M.M.; Wei, Y.F.; Tai, J.H.; Luther, W.M.; Xia, Y.R.; Shih, D.M.; Chiang, J.H.; Baikkalov, C.; Fitz-Gibbon, S.; Phan, I.T.; Conrad, A.; Miller, J.H. Cloning and characterization of a new member of nudix hydrolases from human and mouse (2000), J. Biol. Chem., 275, 8844-8853.
[Perraud 2003] Perraud, A.L.; Shen, B.; Dunn, C.A.; Rippe, K.; Smith, M.K.; Bessman, M.J.; Stoddard, B.L.; Scharenberg, A.M. NUDT9, a member of the Nudix hydrolase family, is an evolutionarily conserved mitochondrial ADP-ribose pyrophosphatase (2003), J. Biol. Chem., 278, 1794-1801.
[Yoshiba 2004] Yoshiba, S.; Ooga, T.; Nakagawa, N.; Shibata, T.; Inoue, Y.; Yokoyama, S.; Kuramitsu, S.; Masui, R. Structural insights into the Thermus thermophilus ADP-ribose pyrophosphatase mechanism via crystal structures with the bound substrate and metal (2004), J. Biol. Chem., 279, 37163-37174.
[Ooga 2005] Ooga, T.; Yoshiba, S.; Nakagawa, N.; Kuramitsu, S.; Masui, R. Molecular mechanism of the Thermus thermophilus ADP-ribose pyrophosphatase from mutational and kinetic studies (2005), Biochemistry, 44, 9320-9329.
[Carloto 2006] Carloto, A.; Costas, M.J.; Cameselle, J.C.; McLennan, A.G.; Ribeiro, J.M. The specific, submicromolar-K(m) ADP-ribose pyrophosphatase purified from human placenta is enzymically indistinguishable from recombinant NUDT9 protein, including a selectivity for Mn(2+) as activating cation and increase in K(m) for ADP-ribose, both eli (2006), Biochim. Biophys. Acta, 1760, 1545-1551.
[Ogawa 2005] Ogawa, T.; Ueda, Y.; Yoshimura, K.; Shigeoka, S. Comprehensive analysis of cytosolic Nudix hydrolases in Arabidopsis thaliana (2005), J. Biol. Chem., 280, 25277-25283.
[Yu 2007] Yu, H.N.; Song, E.K.; Yoo, S.M.; Lee, Y.R.; Han, M.K.; Yim, C.Y.; Kwak, J.Y.; Kim, J.S. Activation of NUDT5, an ADP-ribose pyrophosphatase, by nitric oxide-mediated ADP-ribosylation (2007), Biochem. Biophys. Res. Commun., 354, 764-768.
[Wakamatsu 2008] Wakamatsu, T.; Nakagawa, N.; Kuramitsu, S.; Masui, R. Structural basis for different substrate specificities of two ADP-ribose pyrophosphatases from Thermus thermophilus HB8 (2008), J. Bacteriol., 190, 1108-1117.
[Zha 2008] Zha, M.; Guo, Q.; Zhang, Y.; Yu, B.; Ou, Y.; Zhong, C.; Ding, J. Molecular mechanism of ADP-ribose hydrolysis by human NUDT5 from structural and kinetic studies (2008), J. Mol. Biol., 379, 568-578.
[Huang 2008] Huang, N.; Sorci, L.; Zhang, X.; Brautigam, C.A.; Li, X.; Raffaelli, N.; Magni, G.; Grishin, N.V.; Osterman, A.L.; Zhang, H. Bifunctional NMN adenylyltransferase/ADP-ribose pyrophosphatase: structure and function in bacterial NAD metabolism (2008), Structure, 16, 196-209.
[Ge 2007] Ge, J.; Wei, Z.; Huang, Y.; Yin, J.; Zhou, Z.; Zhong, J. AcMNPV ORF38 protein has the activity of ADP-ribose pyrophosphatase and is important for virus replication (2007), Virology, 361, 204-211.
[Ogawa 2009] Ogawa, T.; Ishikawa, K.; Harada, K.; Fukusaki, E.; Yoshimura, K.; Shigeoka, S. Overexpression of an ADP-ribose pyrophosphatase, AtNUDX2, confers enhanced tolerance to oxidative stress in Arabidopsis plants (2009), Plant J., 57, 289-301.
[Goncalves 2009] Goncalves, A.M.; Fioravanti, E.; Stelter, M.; McSweeney, S. Structure of an N-terminally truncated Nudix hydrolase DR2204 from Deinococcus radiodurans (2009), Acta Crystallogr. Sect. F, 65, 1083-1087.
[Ito 2011] Ito, R.; Sekiguchi, M.; Setoyama, D.; Nakatsu, Y.; Yamagata, Y.; Hayakawa, H. Cleavage of oxidized guanine nucleotide and ADP sugar by human NUDT5 protein (2011), J. Biochem., 149, 731-738.
[Zha 2006] Zha, M.; Zhong, C.; Peng, Y.; Hu, H.; Ding, J. Crystal structures of human NUDT5 reveal insights into the structural basis of the substrate specificity (2006), J. Mol. Biol., 364, 1021-1033.
[Ishikawa 2010] Ishikawa, K.; Yoshimura, K.; Ogawa, T.; Shigeoka, S. Distinct regulation of Arabidopsis ADP-ribose/NADH pyrophosphohydrolases, AtNUDX6 and 7, in biotic and abiotic stress responses (2010), Plant Signal. Behav., 5, 839-841.
[Cabezas 2015] Cabezas, A.; Ribeiro, J.; Rodrigues, J.; Lopez-Villamizar, I.; Fernandez, A.; Canales, J.; Pinto, R.; Costas, M.; Cameselle, J. Molecular bases of catalysis and ADP-ribose preference of human Mn2+-dependent adpribose/CDP-alcohol diphosphatase and conversion by mutagenesis to a preferential cyclic ADP-ribose phosphohydrolase (2015), PLoS ONE, 10, e0118680.
[Rodrigues 2012] Rodrigues, J.; Fernandez, A.; Canales, J.; Cabezas, A.; Ribeiro, J.; Costas, M.; Cameselle, J. Characterization of Danio rerio Mn2+-dependent ADP-ribose/CDP-alcohol diphosphatase, the structural prototype of the ADPRibase-Mn-like protein family (2012), PLoS ONE, 7, e42249.
[Rafty 2002] Rafty, L.A.; Schmidt, M.T.; Perraud, A.L.; Scharenberg, A.M.; Denu, J.M. Analysis of O-acetyl-ADP-ribose as a target for Nudix ADP-ribose hydrolases (2002), J. Biol. Chem., 277, 47114-47122.
[Furuike 2016] Furuike, Y.; Akita, Y.; Miyahara, I.; Kamiya, N. ADP-ribose pyrophosphatase reaction in crystalline state conducted by consecutive binding of two manganese (II) ions as cofactors (2016), Biochemistry, 55, 1801-1812 .
[Njuguna 2019] Njuguna, E.; Coussens, E.G.; Neyt, P.; Aesaert, S.; Storme, V.; Demuynck, K.; Vanhaeren, H.; Dhondt, S.; van Haver, Y.; Paul, L.; Inze, D.; Nelissen, H.; van Lijsebettens, M. Functional analysis of Arabidopsis and maize transgenic lines overexpressing the ADP-ribose/NADH pyrophosphohydrolase, AtNUDX7 (2019), Int. J. Dev. Biol., 63, 45-55 .
[Ribeiro 2018] Ribeiro, J.M.; Canales, J.; Cabezas, A.; Rodrigues, J.R.; Pinto, R.M.; Lopez-Villamizar, I.; Costas, M.J.; Cameselle, J.C. Specific cyclic ADP-ribose phosphohydrolase obtained by mutagenic engineering of Mn2+-dependent ADP-ribose/CDP-alcohol diphosphatase (2018), Sci. Rep., 8, 1036 .
[Debar 2023] Debar, L.; Ishak, L.; Moretton, A.; Anoosheh, S.; Morel, F.; Jenninger, L.; Garreau-Balandier, I.; Vernet, P.; Hofer, A.; van den Wildenberg, S.; Farge, G. NUDT6 and NUDT9, two mitochondrial members of the NUDIX family, have distinct hydrolysis activities (2023), Mitochondrion, 71, 93-103.